Pathway figure: Leptin Induced TLR4 Expression via the JAK2-STAT3 Pathway in Obesity-Related Osteoarthritis
Paper: Leptin Induced TLR4 Expression via the JAK2-STAT3 Pathway in Obesity-Related Osteoarthritis. Mengqi Jiang, et al. Oxid Med Cell Longev. 2021;2021:7385160. PMC8387187, F8
Automatic matches of the figure's words to Homo sapiens gene names (unchecked): CD14, JAK2, STAT3, SOCS3
Automatic matches of the figure's words to Mus musculus gene names (unchecked): Cd14, Jak2, Stat3, Socs3

Caption: SOCS3 negatively regulates leptin signaling and its mechanism of the TLR4 signaling pathway.
